EC 1.9.6.1: nitrate reductase (cytochrome) (BRENDA) (part 1 of 3)
Reaction: 2 ferrocytochrome + 2 H+ +
Synonyms: benzyl viologen-nitrate reductase, mmol_1648, More, NAP, NAP enzyme, Nap-alpha, NAP-beta, NapA, napA-beta, NapAB, NapABC, NapDAGHB, NapEDABC, nitrate reductase, periplasmic, periplasmic nitrate reductase, periplasmic nitrate reductases, reductase, nitrate (cytochrome), respiratory nitrate reductase, single subunit Nap-type periplasmic nitrate reductase
KEGG pathways: Microbial metabolism in diverse environments; Nitrogen metabolism
MetaCyc pathways: nitrate reduction IV (dissimilatory); nitrate reduction X (dissimilatory, periplasmic)

Sadana, J.C.; McElroy, W.D. Nitrate reductase from Achromobacter fischeri. Purification and properties: Function of flavines and cytochrome (1957), Arch. Biochem. Biophys., 67, 16-34.
Organisms: Aliivibrio fischeri
Natural substrates and products: nitrate + reduced acceptor -> nitrite + acceptor (the enzymes EC 1.7.99.4 and EC 1.9.6.1 are probably identical, in vivo cytochrome serves as electron donor in the electron transport chain to nitrate); nitrate + reduced acceptor -> nitrite + acceptor (electron transport chain in vivo: Fe3 + via specific cytochrome-nitrate reductase to NO3-)
Substrates and products: the enzymes EC 1.7.99.4 and EC 1.9.6.1 are probably identical, in vivo cytochrome serves as electron donor in the electron transport chain to nitrate; nitrate + reduced acceptor -> nitrite + acceptor (reduced benzyl viologen as electron donor); nitrate + reduced acceptor -> nitrite + acceptor (reduced methyl viologen as electron donor)
Cofactors: cytochrome (presence of a bound cytochrome); enzyme contains no flavin
Metals and ions: Iron (contains iron)
Inhibitors (-): azide (NaN3 at 30 mM completely inactivates); hydrogensulfite (0.1 mM, complete inhibition); p-chloromercuribenzoate (0.3 mM, completely inhibits, can be reversed by cysteine or glutathione); Sulfide (Na2S at 0.5 mM inactivates completely)
Specific activity: 1.484 µmol/min/mg
Localisation: soluble
Molecular weight: 100000 Da
pH optimum: 7-8.5 (same rate between)
pH range: 5.5-10 (sharp drop of activity below pH 5.5 and above pH 10)
Thermal stability: 50 °C (10 min, stable); 60 °C (10 min, 10-15% loss of activity); 70 °C (5 min, complete and irreversible loss of activity)
Stability: stable to prolonged dialysis
Storage: frozen, several months, stable
Names used: the enzymes EC 1.7.99.4 and EC 1.9.6.1 are probably identical, in vivo cytochrome serves as electron donor in the electron transport chain to nitrate

Steward, V.; Lu, Y.; Darwin, A.J. Periplasmic nitrate reductase (NapABC enzyme) supports anaerobic respiration by Escherichia coli K-12 (2002), J. Bacteriol., 184, 1314-1323.
Organisms: Escherichia coli K-12
Natural substrates and products: NapABC enzyme is responsible for nitrate dissimilation. Periplasmic nitrate reductase (NapABC enzyme) can function in anaerobic respiration but does not constitute a site for generating proton motive force. napF-lacZ is expressed preferentially at relatively low nitrate concentrations in continuous cultures. This finding support the hypothesis that NapABC enzyme may function in Escherichia coli when low nitrate concentrations limit the bioenergetic efficiency of nitrate respiration via NarGHI enzyme
Substrates and products: nitrate + reduced benzyl viologen -> nitrite + oxidized benzyl viologen + H2O; nitrate + reduced methyl viologen -> nitrite + oxidized methyl viologen + H2O
Localisation: periplasm

Pittman, M.S.; Kelly, D.J. Electron transport through nitrate and nitrite reductases in Campylobacter jejuni (2005), Biochem. Soc. Trans., 33, 190-192.
Organisms: Campylobacter jejuni
Natural substrates and products: the nap operon encodes the only nitrate reductase in Campylobacter jejuni and that it is essential in mediating growth using nitrate as a terminal electron acceptor under oxygen-limited conditions
Cofactors: bis(molybdopterin guanine dinucleotide)molybdenum cofactor (subunit NapA is an 90000 Da catalytic subunit which binds a bis-molybdenum guanosine dinucleoside cofactor and a [4Fe4S] cluster)
Metals and ions: Fe (subunit NapA is an 90000 Da catalytic subunit which binds a bis-molybdenum guanosine dinucleoside cofactor and a [4Fe4S] cluster); Mo (subunit NapA is an 90000 Da catalytic subunit which binds a bis-molybdenum guanosine dinucleoside cofactor and a [4Fe4S] cluster)
Localisation: periplasm
Subunits: x * 90000 + x * 16000, two-subunit complex, NapA is an 90000 Da catalytic subunit which binds a bis-molybdenum guanosine dinucleoside cofactor and a [4Fe4S] cluster. NapB is an 16000 Da electron-transfer subunit, which in other bacteria binds two c-type haems
Molecular weight: 16000 Da (x * 90000 + x * 16000, two-subunit complex, NapA is an 90000 Da catalytic subunit which binds a bis-molybdenum guanosine dinucleoside cofactor and a [4Fe4S] cluster. NapB is an 16000 Da electron-transfer subunit, which in other bacteria binds two c-type haems); 90000 Da (x * 90000 + x * 16000, two-subunit complex, NapA is an 90000 Da catalytic subunit which binds a bis-molybdenum guanosine dinucleoside cofactor and a [4Fe4S] cluster. NapB is an 16000 Da electron-transfer subunit, which in other bacteria binds two c-type haems)
Names used: NAP enzyme; periplasmic nitrate reductase

Jepson, B.J.; Mohan, S.; Clarke, T.A.; Gates, A.J.; Cole, J.A.; Butler, C.S.; Butt, J.N.; Hemmings, A.M.; Richardson, D.J. Spectropotentiometric and structural analysis of the periplasmic nitrate reductase from Escherichia coli (2006), J. Biol. Chem., 282, 6425-6437.
Organisms: Escherichia coli
Cofactors: bis(molybdopterin guanine dinucleotide)molybdenum cofactor (NapA contains a molybdo-bis(molybdopterin guanine dinucleotide) cofactor); heme (the NapA holoenzyme associates with a di-heme c-type cytochrome redox partner (NapB))
Metals and ions: Fe (NapA contains a [4Fe-4S] cluster); Mo5+ (NapA contains a molybdo-bis(molybdopterin guanine dinucleotide) cofactor. The molybdenum ion coordination sphere of NapA includes two molybdopterin guanine dinucleotide dithiolenes, a protein-derived cysteinyl ligand and an oxygen atom. The Mo-O bond length is 2.6 A, which is indicative of a water ligand. In NapA or NapAB, the Mo5+ state can not be further reduced to Mo4+. A catalytic cycle for NapA is proposed in which nitrate binds to the Mo5+ ion and where a stable des-oxo Mo6+ species may participate); Mo6+ (NapA contains a molybdo-bis(molybdopterin guanine dinucleotide) cofactor. The molybdenum ion coordination sphere of NapA includes two molybdopterin guanine dinucleotide dithiolenes, a protein-derived cysteinyl ligand and an oxygen atom. The Mo-O bond length is 2.6 A, which is indicative of a water ligand. In NapA or NapAB, the Mo5+ state can not be further reduced to Mo4+. A catalytic cycle for NapA is proposed in which nitrate binds to the Mo5+ ion and where a stable des-oxo Mo6+ species may participate)
Localisation: periplasm
Subunits: 1 * 17000 (NapB) + 1 * 90000 (NapA), the NapA holoenzyme associates with a di-heme c-type cytochrome redox partner (NapB). NapA and NapB proteins purify independently and not as a tight heterodimeric complex. Dissociation constants of 0.015 mM and 0.032 mM are determined for oxidized and reduced NapAB complexes, respectively
Molecular weight: 17000 Da (1 * 17000 (NapB) + 1 * 90000 (NapA), the NapA holoenzyme associates with a di-heme c-type cytochrome redox partner (NapB). NapA and NapB proteins purify independently and not as a tight heterodimeric complex. Dissociation constants of 0.015 mM and 0.032 mM are determined for oxidized and reduced NapAB complexes, respectively); 90000 Da (1 * 17000 (NapB) + 1 * 90000 (NapA), the NapA holoenzyme associates with a di-heme c-type cytochrome redox partner (NapB). NapA and NapB proteins purify independently and not as a tight heterodimeric complex. Dissociation constants of 0.015 mM and 0.032 mM are determined for oxidized and reduced NapAB complexes, respectively)
Crystal structure: vapor diffusion method
Purification: of NapA and NapB
Names used: NapA

Nilavongse, A.; Brondijk, T.H.; Overton, T.W.; Richardson, D.J.; Leach, E.R.; Cole, J.A. The NapF protein of the Escherichia coli periplasmic nitrate reductase system: demonstration of a cytoplasmic location and interaction with the catalytic subunit, NapA (2006), Microbiology, 152, 3227-3237.
Organisms: Escherichia coli
Localisation: periplasm
Post-translational modification: NapF plays a role in the post-translational modification of NapA prior to the export of folded NapA via the twin-arginine translocation pathway into the periplasm
Names used: NapA catalytic subunit of the periplasmic nitrate reductase system

Gates, A.J.; Richardson, D.J.; Butt, J.N. Voltammetric characterization of the aerobic energy-dissipating nitrate reductase of Paracoccus pantotrophus: exploring the activity of a redox-balancing enzyme as a function of electrochemical potential (2008), Biochem. J., 409, 159-168.
Organisms: Paracoccus pantotrophus
Substrates and products: NapAB catalysed nitrate reduction driven by direct electron transfer from the electrode to NapAB, protein film voltammetry. Exploration of the nitrate reductase activity of purified NapAB as a function of electrochemical potential, substrate concentration and pH using protein film voltammetry. Nitrate reduction by NapAB occurs at potentials below approx. 0.1 V at pH 7. These are lower potentials than required for NarGH nitrate reduction. The potentials required for Nap nitrate reduction are also likely to require ubiquinol/ubiquinone ratios higher than are needed to activate the H+-pumping oxidases expressed during aerobic growth where Nap levels are maximal. Thus the operational potentials of Paracoccus pantotrophus NapAB are consistent with a productive role in redox balancing; nitrate + reduced methyl viologen -> nitrite + oxidized methyl viologen + H2O
Inhibitors (-): azide (mixed type inhibition); thiocyanate (competitive)
KM: 0.045 mM for nitrate (pH 7, NapAB catalysed nitrate reduction driven by direct electron transfer from the electrode to NapAB, protein film voltammetry)
Subunits: x * 16000 + x * 90000, SDS-PAGE
Molecular weight: 16000 Da (x * 16000 + x * 90000, SDS-PAGE); 90000 Da (x * 16000 + x * 90000, SDS-PAGE)
Names used: NapAB

Coelho, C.; Gonzalez, P.J.; Trincao, J.; Carvalho, A.L.; Najmudin, S.; Hettman, T.; Dieckman, S.; Moura, J.J.; Moura, I.; Romao, M.J. Heterodimeric nitrate reductase (NapAB) from Cupriavidus necator H16: purification, crystallization and preliminary X-ray analysis (2007), Acta Crystallogr. Sect. F, 63, 516-519.
Organisms: Cupriavidus necator H16
Protein: the genes for the periplasmic nitrate reductase are not part of the bacterial chromosome, but are located on the megaplasmid pHG1 present in the wild-type strain H16
Localisation: periplasm
Crystal structure: sitting-drop vapour-diffusion method, crystals of the oxidized form of this enzyme are obtained using polyethylene glycol 3350 as precipitant. A single crystal diffracted to beyond 1.5 A at the ESRF (ID14-1), which is the highest resolution reported to date for a nitrate reductase. The unit-cell parameters are a = 142.2, b = 82.4, c = 96.8 A, beta = 100.7°, space group C2, and one heterodimer is present per asymmetric unit
Names used: NapAB

Brondijk, T.H.; Nilavongse, A.; Filenko, N.; Richardson, D.J.; Cole, J.A. NapGH components of the periplasmic nitrate reductase of Escherichia coli K-12: location, topology and physiological roles in quinol oxidation and redox balancing (2004), Biochem. J., 379, 47-55.
Organisms: Escherichia coli K-12
Natural substrates and products: nitrate + ferrocytochrome -> nitrite + ferricytochrome + H2O (periplasmic nitrate reductase is expressed under nitrate-limiting conditions. NapG and NapH form a quinol dehydrogenase that couples electron transfer from the high midpoint redox potential ubiquinone-ubiquinol couple via cytochrome NapC and NapB to NapA)
Substrates and products: nitrate + ferrocytochrome -> nitrite + ferricytochrome + H2O (NapG and NapH form a quinol dehydrogenase that couples electron transfer from the high midpoint redox potential ubiquinoneubiquinol couple via cytochrome NapC and NapB to NapA); nitrate + reduced methyl viologen -> nitrite + oxidized methyl viologen + H2O
Cofactors: cytochrome (NapG and NapH form a quinol dehydrogenase that couples electron transfer from the high midpoint redox potential ubiquinone-ubiquinol couple via cytochrome NapC and NapB to NapA)
Localisation: periplasm
Names used: periplasmic nitrate reductase

Berks, B.C.; Ferguson, S.J.; Moir, J.W.; Richardson, D.J. Enzymes and associated electron transport systems that catalyse the respiratory reduction of nitrogen oxides and oxyanions. (1995), Biochim. Biophys. Acta, 1232, 97-173.
Organisms: Cupriavidus necator, Escherichia coli, Paracoccus denitrificans, Paracoccus pantotrophus
Names used: NAP [Paracoccus denitrificans, Escherichia coli, Cupriavidus necator, Paracoccus pantotrophus]; periplasmic nitrate reductases [Paracoccus denitrificans, Escherichia coli, Cupriavidus necator, Paracoccus pantotrophus]

Durvasula, K.; Jantama, K.; Fischer, K.; Vega, A.; Koopman, B.; Svoronos, S.A. Effect of periplasmic nitrate reductase on diauxic lag of Paracoccus pantotrophus (2009), Biotechnol. Prog., 25, 973-979.
Organisms: Paracoccus pantotrophus
Protein: napA (Q56350)
Substrates and products: nitrate + reduced benzyl viologen -> nitrite + oxidized benzyl viologen
Function: physiological function (the Nap-deficient mutant KD102 shows increased diauxic lag when switched from aerobic to anoxic respiration, suggesting Nap is responsible for shorter lags and helps in adaptation to anoxic metabolism after transition from aerobic conditions)
Localisation: periplasm
Names used: NAP; periplasmic nitrate reductase

Berks, B.C.; Richardson, D.J.; Robinson, C.; Reilly, A.; Aplin, R.T.; Ferguson, S.J. Purification and characterization of the periplasmic nitrate reductase from Thiosphaera pantotropha (1994), Eur. J. Biochem., 220, 117-124.
Organisms: Paracoccus pantotrophus
Protein: mutant strain M6
Substrates and products: nitrate + reduced methyl viologen -> nitrite + oxidized methyl viologen + H2O (very high substrate specificity. The enzyme does not reduce any other oxocompound (chlorate, bromate, iodate, nitrite, molybdate, sulphate, thiosulphate, tetrathionate, selenate, dimethyl sulphoxide, trimethylamine-A-oxide, borate and arsenate))
Cofactors: cytochrome c552 (the enzyme is a complex of a 93000 Da polypeptide and a 16000 Da nitrate-oxidizable cytochrome c552, cytochrome c552 contains two c-type heme moieties); heme (contains 1.3 mol heme per mol of protein (assuminga 110-kDa molecular mass))
Metals and ions: Fe (contains 2.7 mol iron (of which 1.4 mol is presumably non-haem iron) per mol of protein (assuming a 110000 Da molecular mass)); Mo (contains molybdenum, 0.9 mol molybdenum: 1 mol protein (assuminga 110000 Da molecular mass))
Inhibitors (-): insensitive to inhibition by azide
Specific activity: 95 µmol/min/mg
Localisation: periplasm
Source tissue: culture condition:anaerobically-grown cell (mutant strain (M-6) overproduces the enzyme activity under anaerobic growth conditions)
Subunits: dimer (1 * 93000 + 1 * 16000, SDS-PAGE)
Molecular weight: 16000 Da (1 * 93000 + 1 * 16000, SDS-PAGE); 93000 Da (1 * 93000 + 1 * 16000, SDS-PAGE); 110000 Da (gel filtration)
pH optimum: 7.3-8
pH range: 7-9.5 (pH 7.0: about 70% of maximal activity, pH 9.5: about 60% of maximal activity)
Temperature optimum: 24 °C (assay at)
Names used: periplasmic nitrate reductase

Sears, H.J.; Ferguson, S.J.; Richardson, D.J.; Spiro, S. The identification of a periplasmic nitrate reductase in Paracoccus denitrificans (1993), FEMS MIcrobiol. Lett., 113, 107-112.
Organisms: Paracoccus denitrificans
Substrates and products: nitrate + reduced methyl viologen -> nitrite + oxidized methyl viologen + H2O
Inhibitors (-): insensitive to azide
Localisation: periplasm
Source tissue: culture condition:butyrate-grown cell (specific activity of the enzyme is higher in intact cells grown with butyrate than succinate as the sole source of carbon); culture condition:succinate-grown cell (specific activity of the enzyme is higher in intact cells grown with butyrate than succinate as the sole source of carbon)

Thomas, G.; Potter, L.; Cole, J.A. The periplasmic nitrate reductase from Escherichia coli: a heterodimeric molybdoprotein with a double-arginine signal sequence and an unusual leader peptide cleavage site (1999), FEMS Microbiol. Lett., 174, 167-171.
Organisms: Escherichia coli K-12
Protein: napA (P33937), napB (P0ABL3) (P33937: napA, P0ABL3: napB)
Cofactors: heme (subunit NapB is a diheme cytochrome c)
Metals and ions: Mo (molybdoprotein)
Localisation: periplasm
Post-translational modification: proteolytic modification (the pre-NapA leader sequence is both unexpectedly long and, unless two successive proteolysis steps are involved, is cleaved at the unprecedented sequence G-Q-Q)
Subunits: heterodimer (1 * 90000 (NapA) + 1 * 16000 (NapB), Nap activity is lost rapidly during the separation of NapA from NapB by anion exchange chromatography, SDS-PAGE)
Molecular weight: 16000 Da (1 * 90000 (NapA) + 1 * 16000 (NapB), Nap activity is lost rapidly during the separation of NapA from NapB by anion exchange chromatography, SDS-PAGE); 90000 Da (1 * 90000 (NapA) + 1 * 16000 (NapB), Nap activity is lost rapidly during the separation of NapA from NapB by anion exchange chromatography, SDS-PAGE)
Storage: 4°C, about 90% of the activity is lost after 48 h, no activity remains after 4 days
Names used: NapA

Siddiqui, R.A.; Warnecke-Eberz, U.; Hengsberger, A.; Schneider, B.; Kostka, S.; Friedrich, B. Structure and function of a periplasmic nitrate reductase in Alcaligenes eutrophus H16 (1993), J. Bacteriol., 175, 5867-5876.
Organisms: Cupriavidus necator, Cupriavidus necator H16 / ATCC 23440 / NCIB 10442 / S-10-1
Natural substrates and products: an insertion in the napA gene leads to a complete loss of enzyme activity but does not abolish the ability of Alcaligenes eutrophus to use nitrate as a nitrogen source or as an electron acceptor in anaerobic respiration. Nevertheless, the NAP-deficient mutant shows delayed growth after transition from aerobic to anaerobic respiration, suggesting a role for periplasmic nitrate reductase in the adaptation to anaerobic metabolism [Cupriavidus necator, Cupriavidus necator H16 / ATCC 23440 / NCIB 10442 / S-10-1]
Substrates and products: nitrate + reduced benzyl viologen -> nitrite + oxidized benzyl viologen + H2O [Cupriavidus necator, Cupriavidus necator H16 / ATCC 23440 / NCIB 10442 / S-10-1]
KM: 0.12 mM for nitrate (pH 5.5, 37°C) [Cupriavidus necator]
Localisation: periplasm [Cupriavidus necator]
Variants: the physiological role of NAP in nitrate metabolism is investigated in studies with a mutant bearing a transposon insertion in one of the structural genes [Cupriavidus necator]
Subunits: heterodimer (1 * 17000 + 1 * 87000, SDS-PAGE) [Cupriavidus necator]; heterodimer (1 * 93309 + 1 * 18924, calculated from sequence) [Cupriavidus necator]
Molecular weight: 17000 Da (1 * 17000 + 1 * 87000, SDS-PAGE) [Cupriavidus necator]; 18924 Da (1 * 93309 + 1 * 18924, calculated from sequence) [Cupriavidus necator]; 87000 Da (1 * 17000 + 1 * 87000, SDS-PAGE) [Cupriavidus necator]; 92000 Da (gel filtration) [Cupriavidus necator]; 93309 Da (1 * 93309 + 1 * 18924, calculated from sequence) [Cupriavidus necator]
pH optimum: 5.5 (assay at) [Cupriavidus necator]
Temperature optimum: 37 °C (assay at) [Cupriavidus necator]
Cloning: structural genes, napA and napB, are cloned, and their nucleotide sequences is determined [Cupriavidus necator]
Names used: NAP [Cupriavidus necator]; nitrate reductase, periplasmic [Cupriavidus necator]

Wang, H.; Tseng, C.P.; Gunsalus, R.P. The napF and narG nitrate reductase operons in Escherichia coli are differentially expressed in response to submicromolar concentrations of nitrate but not nitrite (1999), J. Bacteriol., 181, 5303-5308.
Organisms: Escherichia coli
Natural substrates and products: nitrate + ferrocytochrome -> nitrite + ferricytochrome + H2O (the periplasmic cytochrome c-linked nitrate reductase is encoded by the napFDAGHBC operon. The napF operon apparently encodes a low-substrate-induced reductase that is maximally expressed only at low levels of nitrate. Expression is suppressed under high-nitrate conditions. In contrast, the narGHJI operon is only weakly expressed at low nitrate levels but is maximally expressed when nitrate is elevated. The narGHJI operon is therefore a high-substrate-induced operon that somehow provides a second and distinct role in nitrate metabolism by the cell. Nitrite, the end product of each enzyme, has only a minor effect on the expression of either operon. Finally, nitrate, but not nitrite, is essential for repression of napF gene expression. These studies reveal that nitrate rather than nitrite is the primary signal that controls the expression of these two nitrate reductase operons in a differential and complementary fashion)
Localisation: periplasm

Stewart, V.; Bledsoe, P.J.; Chen, L.L.; Cai, A. Catabolite repression control of napF (periplasmic nitrate reductase) operon expression in Escherichia coli K-12 (2009), J. Bacteriol., 191, 996-1005.
Organisms: Paracoccus pantotrophus
Substrates and products: nitrate + reduced methyl viologen -> nitrite + oxidized methyl viologen
Localisation: periplasm
Cloning: expressed in Escherichia coli
Names used: NapABC; periplasmic nitrate reductase

Hofmann, M. Density functional theory study of model complexes for the revised nitrate reductase active site in Desulfovibrio desulfuricans NapA (2009), J. Biol. Inorg. Chem., 14, 1023-1035.
Organisms: Desulfovibrio desulfuricans
Substrates and products: nitrate + reduced acceptor -> nitrite + oxidized acceptor
Cofactors: molybdenum cofactor
Names used: NapA

Cerqueira, N.M.; Gonzalez, P.J.; Brondino, C.D.; Romao, M.J.; Romao, C.C.; Moura, I.; Moura, J.J. The effect of the sixth sulfur ligand in the catalytic mechanism of periplasmic nitrate reductase (2009), J. Comput. Chem., 30, 2466-2484.
Organisms: Desulfovibrio desulfuricans
Substrates and products: nitrate + reduced acceptor -> nitrite + oxidized acceptor
Metals and ions: Molybdenum (molybdenum-containing enzyme, the nitrate molecule binds to the active site with the molabdenum ion in the +6 oxidation state, electron transfer to the active site occurs only in the proton-electron transfer stage, where the molybdenum-V species plays an important role in catalysis)
Localisation: periplasm
Names used: periplasmic nitrate reductase

Brondijk, T.H.; Fiegen, D.; Richardson, D.J.; Cole, J.A. Roles of NapF, NapG and NapH, subunits of the Escherichia coli periplasmic nitrate reductase, in ubiquinol oxidation (2002), Mol. Microbiol., 44, 245-255.
Organisms: Escherichia coli K-12
Natural substrates and products: nitrate + ferrocytochrome -> nitrite + ferricytochrome + H2O (NapG and H, but not NapF, are essential for electron transfer from ubiquinol to NapAB. NapC is essential for electron transfer from both ubiquinol and menaquinol to NapAB. It is proposed that NapG and H form an energy conserving quinol dehydrogenase functioning as either components of a proton pump or in a Q cycle, as electrons are transferred from ubiquinol to the membrane-bound cytochrome NapC)
Substrates and products: nitrate + ferrocytochrome -> nitrite + ferricytochrome + H2O (the membrane-bound cytochrome NapC is essential for electron transfer from both ubiquinol and menaquinol to NapAB)
Cofactors: cytochrome (the membrane-bound cytochrome NapC is essential for electron transfer from both ubiquinol and menaquinol to NapAB)
Localisation: periplasm
Subunits: the nap operon of Escherichia coli K-12, encoding a periplasmic nitrate reductase, encodes seven proteins. The catalytic complex in the periplasm, NapANapB receives electrons from the quinol pool via the membrane-bound cytochrome NapC. Like NapA, B and C, NapD, is also essential for Nap activity. None of the remaining three polypeptides, NapF, G and H, which are predicted to encode non-heme, iron-sulfur proteins, are essential for Nap activity
Names used: periplasmic nitrate reductase

Van Alst, N.E.; Sherrill, L.A.; Iglewski, B.H.; Haidaris, C.G. Compensatory periplasmic nitrate reductase activity supports anaerobic growth of Pseudomonas aeruginosa PAO1 in the absence of membrane nitrate reductase (2009), Can. J. Microbiol., 55, 1133-1144.
Organisms: Pseudomonas aeruginosa
Natural substrates and products: nitrate + ferrocytochrome -> nitrite + ferricytochrome + H2O
Substrates and products: nitrite + methyl viologen -> nitrate + oxidized methyl viologen
Inhibitors (-): NapAB activity is azide-resistant
Function: physiological function (napAB expression is required for anaerobic growth recovery by DELTAnarXL (a deletion encompassing the bulk of narXL))
Expression: down-regulated (NarL represses the expression of periplasmic nitrate reductase NapAB under anaerobiosis)
Localisation: periplasm
Names used: NapAB; periplasmic nitrate reductase

Simpson, P.J.; Richardson, D.J.; Codd, R. The periplasmic nitrate reductase in Shewanella: the resolution, distribution and functional implications of two NAP isoforms, NapEDABC and NapDAGHB (2010), Microbiology, 156, 302-312.
Organisms: Shewanella amazonensis, Shewanella amazonensis SB2B, Shewanella baltica, Shewanella baltica OS155, Shewanella baltica OS185, Shewanella baltica OS195, Shewanella baltica OS223, Shewanella denitrificans, Shewanella denitrificans OS217, Shewanella frigidimarina, Shewanella halifaxensis, Shewanella loihica, Shewanella loihica PV-4, Shewanella oneidensis, Shewanella oneidensis MR-1 / ATCC 700550, Shewanella pealeana, Shewanella piezotolerans, Shewanella piezotolerans WP3, Shewanella putrefaciens, Shewanella putrefaciens CN-32, Shewanella sediminis, Shewanella sp., Shewanella sp. ANA-3, Shewanella sp. MR-4, Shewanella sp. MR-7, Shewanella sp. W3-18-1, Shewanella woodyi
Substrates and products: nitrate + ferrocytochrome -> nitrite + ferricytochrome + H2O (the reduction of nitrate catalysed by NAP takes place in the 90 kDa NapA subunit) [Shewanella sp., Shewanella putrefaciens, Shewanella oneidensis, Shewanella frigidimarina, Shewanella halifaxensis, Shewanella loihica, Shewanella pealeana, Shewanella piezotolerans, Shewanella sediminis, Shewanella woodyi, Shewanella denitrificans, Shewanella amazonensis, Shewanella baltica, Shewanella piezotolerans WP3, Shewanella putrefaciens CN-32, Shewanella baltica OS195, Shewanella sp. ANA-3, Shewanella baltica OS223, Shewanella sp. W3-18-1, Shewanella denitrificans OS217, Shewanella baltica OS155, Shewanella loihica PV-4, Shewanella sp. MR-4, Shewanella oneidensis MR-1 / ATCC 700550, Shewanella baltica OS185, Shewanella sp. MR-7, Shewanella amazonensis SB2B]
Cofactors: 4Fe-4S-center (the 90 kDa NapA subunit contains a one [4Fe-4S] iron-sulfur cluster) [Shewanella sp., Shewanella putrefaciens, Shewanella oneidensis, Shewanella frigidimarina, Shewanella halifaxensis, Shewanella loihica, Shewanella pealeana, Shewanella piezotolerans, Shewanella sediminis, Shewanella woodyi, Shewanella denitrificans, Shewanella amazonensis, Shewanella baltica]; molybdopterin (the 90 kDa NapA subunit contains a Mo-bis-molybdopterin guanine dinucleotide cofactor) [Shewanella sp., Shewanella putrefaciens, Shewanella oneidensis, Shewanella frigidimarina, Shewanella halifaxensis, Shewanella loihica, Shewanella pealeana, Shewanella piezotolerans, Shewanella sediminis, Shewanella woodyi, Shewanella denitrificans, Shewanella amazonensis, Shewanella baltica]
Names used: NAP [Shewanella sp., Shewanella putrefaciens, Shewanella oneidensis, Shewanella frigidimarina, Shewanella halifaxensis, Shewanella loihica, Shewanella pealeana, Shewanella piezotolerans, Shewanella sediminis, Shewanella woodyi, Shewanella denitrificans, Shewanella amazonensis, Shewanella baltica]; Nap-alpha (isoform) [Shewanella sp., Shewanella putrefaciens, Shewanella frigidimarina, Shewanella loihica, Shewanella pealeana, Shewanella piezotolerans, Shewanella sediminis, Shewanella woodyi, Shewanella denitrificans, Shewanella amazonensis, Shewanella baltica]; NAP-beta (isoform) [Shewanella sp., Shewanella putrefaciens, Shewanella oneidensis, Shewanella frigidimarina, Shewanella halifaxensis, Shewanella loihica, Shewanella pealeana, Shewanella piezotolerans, Shewanella sediminis, Shewanella woodyi, Shewanella amazonensis, Shewanella baltica]; NapDAGHB (isoform) [Shewanella sp., Shewanella putrefaciens, Shewanella oneidensis, Shewanella frigidimarina, Shewanella halifaxensis, Shewanella loihica, Shewanella pealeana, Shewanella piezotolerans, Shewanella sediminis, Shewanella woodyi, Shewanella amazonensis, Shewanella baltica]; NapEDABC (isoform) [Shewanella sp., Shewanella putrefaciens, Shewanella frigidimarina, Shewanella loihica, Shewanella pealeana, Shewanella piezotolerans, Shewanella sediminis, Shewanella woodyi, Shewanella denitrificans, Shewanella amazonensis, Shewanella baltica]; periplasmic nitrate reductase [Shewanella sp., Shewanella putrefaciens, Shewanella oneidensis, Shewanella frigidimarina, Shewanella halifaxensis, Shewanella loihica, Shewanella pealeana, Shewanella piezotolerans, Shewanella sediminis, Shewanella woodyi, Shewanella denitrificans, Shewanella amazonensis, Shewanella baltica]

Cerqueira, N.M.; Gonzalez, P.J.; Fernandes, P.A.; Moura, J.J.; Ramos, M.J. Periplasmic nitrate reductase and formate dehydrogenase similar molecular architectures with very different enzymatic activities (2015), Acc. Chem. Res., 48, 2875-2884 .
Organisms: Desulfovibrio desulfuricans, Methylotenera mobilis, Methylotenera mobilis JLW8
Protein: napA (P81186) [Desulfovibrio desulfuricans]; Mmol_1648 (C6WXA3) [Methylotenera mobilis, Methylotenera mobilis JLW8]
Reaction and mechanism: 2 ferrocytochrome + 2 H+ + nitrate = 2 ferricytochrome + nitrite + H2O (sulfur-shift mechanism catalytic mechanism, detailed overview. The mechanism is defined by a change in the Mo ion coordination, which involves a first-to-second shell displacement (shift) of the sulfur from the Cys, resulting in a free coordination position that is used by the enzyme to bind the substrate with a low energy cost, molybdenum coordinates an oxygen atom from the substrate, an oxygen atom from the substrate is transferred to the Mo ion, and later released as a water molecule. The reaction requires two electrons, which are provided by external reducing species, and two protons that are obtained from the solvent either directly or indirectly mediated by residues from the enzyme catalytic pocket) [Desulfovibrio desulfuricans]
Natural substrates and products: 2 ferrocytochrome + 2 H+ + nitrate -> 2 ferricytochrome + nitrite [Desulfovibrio desulfuricans]; 2 ferrocytochrome + 2 H+ + nitrate <=> 2 ferricytochrome + nitrite [Methylotenera mobilis, Methylotenera mobilis JLW8]
Substrates and products: 2 reduced methyl viologen + 2 H+ + nitrate <=> 2 oxidized methyl viologen + nitrite (artificial electron acceptor) [Methylotenera mobilis, Methylotenera mobilis JLW8]
Cofactors: cytochrome c [Desulfovibrio desulfuricans, Methylotenera mobilis]; molybdenum cofactor [Desulfovibrio desulfuricans]
Metals and ions: Fe2+ [Desulfovibrio desulfuricans]; Mo(VI) (coordinates a cysteine and a sulfido residue) [Desulfovibrio desulfuricans]; Molybdenum [Methylotenera mobilis]
Inhibitors (-): Dithionite [Methylotenera mobilis]
Function: evolution (periplasmic nitrate reductase (Nap) from Desulfovibrio desulfuricans and formate dehydrogenase (Fdh) from Escherichia coli K-12, both belonging to the DMSO reductase family, subfamily I, have a very similar structure, but very different activities. The show key differences that tune them for completely different functions in living cells. Both enzymes share almost identical three-dimensional protein foldings and active sites, in terms of coordination number, geometry and nature of the ligands. The substrates of both enzymes (nitrate and formate) are polyatomic anions that also share similar charge and stereochemistry. In terms of the catalytic mechanism, both enzymes have a common activation mechanism (the sulfur-shift mechanism) that ensures a constant coordination number around the metal ion during the catalytic cycle. In spite of these similarities, they catalyze very different reactions: Nap abstracts an oxygen atom from nitrate releasing nitrite, whereas FdH catalyzes a hydrogen atom transfer from formate and releases carbon dioxide. Detailed comparison, overview. A key difference between the catalytic mechanisms of Nap and FdH is the fact that only Mo is used to reduce nitrate but in Fdhs both Mo and W are catalytically competent to oxidize formate to carbon dioxide) [Desulfovibrio desulfuricans]; malfunction (a gene nap deletion mutant can no longer grow on methanol in contrast to the wild-type and shows almost abolished N2O production from nitrate) [Methylotenera mobilis]; metabolism (cytochromes c encoded by genes in close proximity to the genes for XoxF proteins and methylamine dehydrogenase functions are likely involved in the metabolism with Nap, pathway overview) [Methylotenera mobilis]; the enzyme shows a sulfur-shift mechanism catalytic mechanism, the active site is deeply buried and centered on the Mo atom, which is hexacoordinated to four sulfur atoms of two pyranopterin guanosine dinucleotides, one inorganic sulfur, and one S (Nap) atom from the side chain of a Cys, structure, structure overview. Above the region of the metal center, the enzyme presents an arginine residue, Arg354,that is proposed to be key for stabilization and substrate binding. The side chain of this residues probably interacts electrostatically with the substrates, compensating for the negative charge and favoring their interaction with the negatively charged active site [Desulfovibrio desulfuricans]; physiological function (the single subunit nitrate reductase (Nap) appears to be involved in both the assimilatory and the dissimilatory denitrification pathways. The role in the former is supported by the methanol growth deficiency of the mutant when nitrate is used as a nitrogen source, and the role in the latter is supported by the lack of accumulation of N2O in the mutant) [Methylotenera mobilis]
Localisation: periplasm [Desulfovibrio desulfuricans, Methylotenera mobilis]
Variants: construction of a gene nap deletion mutant, the wild-type gene is replaced by the deletion/insertion version via homologous recombination. The mutant strain can no longer grow on methanol in contrast to the wild-type [Methylotenera mobilis]
pH optimum: 7.5 (assay at) [Methylotenera mobilis]
Temperature optimum: 22 °C (assay at room temperature) [Methylotenera mobilis]
Names used: mmol_1648 [Methylotenera mobilis]; NAP [Desulfovibrio desulfuricans, Methylotenera mobilis]; periplasmic nitrate reductase [Desulfovibrio desulfuricans]; single subunit Nap-type periplasmic nitrate reductase [Methylotenera mobilis]